Pathway figure: Proteomic Analysis of Primary Colon Cancer and Synchronous Solitary Liver Metastasis
Paper: Proteomic Analysis of Primary Colon Cancer and Synchronous Solitary Liver Metastasis. EUN-KYUNG KIM, et al. Cancer Genomics Proteomics. 2019 Nov-Dec;16(6):583-592. PMC6885365, Figure 4
Text mining of the figure suggests these Homo sapiens genes: NANS, DES, GSN, ACADS, MPST, LMNA

Caption: . Analysis of protein–protein interaction (PPI) by online bioinformatics. (A) PPI of DEPs analyzed against the STRING Database for association networks. Known interactions are edges of pink (experimentally determined) and deep sky blue (database obtained). Predicted interactions are edges of green (gene neighborhood), blue (gene co-occurrence), and red (gene fusions). Edges of yellowish green are text-mining. Edges of black color mean co-expression. Edges of light purple mean protein homology. (B-C) Physical interaction and involvement of DEPs in the KRAS pathway (B) or EGF and EGFR (C), as analyzed by GeneMANIA.
